Target: ACTR3B
Organism: Homo sapiens
Identifier: Q9P1U1
Protein name: Actin-related protein 3B

Regulation collected from pathway and interaction resources:
- Binding partners, no direction known: ACTR2 [HINT, IntAct, SPIKE; PMID 17353931, 33961781, 35271311, 17145710]; ARPC1A [HINT, IntAct, SPIKE; PMID 17353931, 33961781, 17145710]; ARPC1B [HINT, IntAct, SPIKE; PMID 17353931, 33961781, 17145710]; ARPC2 [HINT, IntAct, SPIKE; PMID 17353931, 33961781, 35271311, 17145710]; ARPC3 [HINT, IntAct, SPIKE; PMID 17353931, 33961781, 35271311, 17145710]; ARPC4 [HINT, IntAct, SPIKE; PMID 17353931, 33961781, 17145710]; ARPC5 [HINT, IntAct, SPIKE; PMID 17353931, 33961781, 17145710]; ARPC5L [HINT, SPIKE; PMID 17353931, 33961781, 17145710]; RSRC1 [HPRD, SPIKE; PMID 16169070]

Intercellular roles and location: intracellular